Pathway: tricarboxylic acid cycle
Organism: Mycobacterium sp. (strain JLS)

Class: Carbohydrate metabolism

Sub-pathway: oxaloacetate from (S)-malate (quinone route)
Step 1 of 1: Probable malate:quinone oxidoreductase, gene mqo (Mjls_2052), UniProt A3PY62, EC 1.1.5.4
  (S)-malate + a quinone = a quinol + oxaloacetate [RHEA:46012]
  Cofactors: FAD
  Evidence for the pathway: by sequence model

Sub-pathway: succinate from 2-oxoglutarate (transferase route)
Step 1 of 2: Multifunctional 2-oxoglutarate metabolism enzyme, gene kgd (Mjls_3987), UniProt A3Q3N5, EC 2.2.1.5, 4.1.1.71, 1.2.4.2, 2.3.1.61
  glyoxylate + 2-oxoglutarate + H(+) = 2-hydroxy-3-oxoadipate + CO2 [RHEA:14341]
  2-oxoglutarate + H(+) = succinate semialdehyde + CO2 [RHEA:10524]
  N(6)-[(R)-lipoyl]-L-lysyl-[protein] + 2-oxoglutarate + H(+) = N(6)-[(R)-S(8)-succinyldihydrolipoyl]-L-lysyl-[protein] + CO2 [RHEA:12188]
  N(6)-[(R)-dihydrolipoyl]-L-lysyl-[protein] + succinyl-CoA = N(6)-[(R)-S(8)-succinyldihydrolipoyl]-L-lysyl-[protein] + CoA [RHEA:15213]
  Cofactors: Mg(2+), thiamine diphosphate
  Regulation: Alpha-ketoglutarate dehydrogenase and decarboxylase activities are inhibited by unphosphorylated GarA, and allosterically activated by acetyl-CoA, the main substrate of the TCA cycle.
  Function: Shows three enzymatic activities that share a first common step, the attack of thiamine-PP on 2-oxoglutarate (alpha-ketoglutarate, KG), leading to the formation of an enamine-thiamine-PP intermediate upon decarboxylation. Thus, displays KGD activity, catalyzing the decarboxylation from five-carbon 2-oxoglutarate to four-carbon succinate semialdehyde (SSA). Also catalyzes C-C bond formation between the activated aldehyde formed after decarboxylation of alpha-ketoglutarate and the carbonyl of glyoxylate (GLX), to yield 2-hydroxy-3-oxoadipate (HOA), which spontaneously decarboxylates to form 5-hydroxylevulinate (HLA). And is also a component of the 2-oxoglutarate dehydrogenase (ODH) complex, that catalyzes the overall conversion of 2-oxoglutarate to succinyl-CoA and CO(2). The KG decarboxylase and KG dehydrogenase reactions provide two alternative, tightly regulated, pathways connecting the oxidative and reductive branches of the TCA cycle (By similarity).

Sub-pathway: succinyl-CoA from 2-oxoglutarate (dehydrogenase route)
Step 1 of 1: Multifunctional 2-oxoglutarate metabolism enzyme, gene kgd (Mjls_3987), UniProt A3Q3N5, EC 2.2.1.5, 4.1.1.71, 1.2.4.2, 2.3.1.61
  glyoxylate + 2-oxoglutarate + H(+) = 2-hydroxy-3-oxoadipate + CO2 [RHEA:14341]
  2-oxoglutarate + H(+) = succinate semialdehyde + CO2 [RHEA:10524]
  N(6)-[(R)-lipoyl]-L-lysyl-[protein] + 2-oxoglutarate + H(+) = N(6)-[(R)-S(8)-succinyldihydrolipoyl]-L-lysyl-[protein] + CO2 [RHEA:12188]
  N(6)-[(R)-dihydrolipoyl]-L-lysyl-[protein] + succinyl-CoA = N(6)-[(R)-S(8)-succinyldihydrolipoyl]-L-lysyl-[protein] + CoA [RHEA:15213]
  Cofactors: Mg(2+), thiamine diphosphate
  Regulation: Alpha-ketoglutarate dehydrogenase and decarboxylase activities are inhibited by unphosphorylated GarA, and allosterically activated by acetyl-CoA, the main substrate of the TCA cycle.

Sub-pathway: succinate from succinyl-CoA (ligase route)
Step 1 of 1: Succinate--CoA ligase [ADP-forming] subunit beta, gene sucC (Mjls_4707), UniProt A3Q5P5, EC 6.2.1.5
  succinyl-CoA + ADP + phosphate => succinate + ATP + CoA [RHEA:17661]
  succinyl-CoA + GDP + phosphate => GTP + succinate + CoA [RHEA:22120]
  Cofactors: Mg(2+)
  Function: Succinyl-CoA synthetase functions in the citric acid cycle (TCA), coupling the hydrolysis of succinyl-CoA to the synthesis of either ATP or GTP and thus represents the only step of substrate-level phosphorylation in the TCA. The beta subunit provides nucleotide specificity of the enzyme and binds the substrate succinate, while the binding sites for coenzyme A and phosphate are found in the alpha subunit.
  Evidence for the pathway: by sequence model
